Relations of Homo sapiens MKNK1 in PhosphoSitePlus, through Pathway Commons

MKNK1 changes the state of EIF4E [PMID 7782323, 9155017, 11154262, 11463832, 11606200, 11723111 and 43 more].
MKNK1 controls phosphorylation of EIF4E [PMID 7782323, 9155017, 11154262, 11463832, 11606200, 11723111 and 42 more]; HNRNPA1 [PMID 16111636, 18212344, 19413330, 19664995, 19690332, 20164059 and 10 more]; PNPLA8 [PMID 23258543, 25492867]; SFPQ [PMID 17965020, 18669648, 21406692, 23186163, 23312004, 23749302 and 3 more]; SPRY2 [PMID 16479008, 17255109, 19690147, 19864419, 23312004, 37045830].
MKNK1 has its phosphorylation controlled by MAPK1 [PMID 16982703, 17130135, 17590453, 17689282, 18299328, 19574459 and 2 more]; MAPK14 [PMID 16982703, 17130135, 17590453, 17689282, 18299328, 19574459 and 3 more]; MAPK3 [PMID 9155018, 23186163, 23312004, 23749302, 27251275]; PRKAA1 [PMID 27413184, 28545025]; SGK1 [PMID 27413184, 28545025].
MKNK1 has its state changed by MAPK14 [PMID 16982703, 17130135, 17590453, 17689282, 18299328, 19574459 and 3 more].